Equation: L-seryl-[protein] + UDP-N-acetyl-alpha-D-glucosamine = 3-O-(N-acetyl-beta-D-glucosaminyl)-L-seryl-[protein] + UDP + H(+)
Participants:
- L-seryl-[protein]: GENERIC:9863; reactive part L-serine residue (CHEBI:29999)
- UDP-N-acetyl-alpha-D-glucosamine [UDP-N-acetyl-α-D-glucosamine(2−)]: CHEBI:57705; formula C17H25N3O17P2, charge -2; SMILES CC(=O)N[C@H]1[C@@H](OP(=O)([O-])OP(=O)([O-])OC[C@H]2O[C@@H](n3ccc(=O)[nH]c3=O)[C@H](O)[C@@H]2O)O[C@H](CO)[C@@H](O)[C@@H]1O
- 3-O-(N-acetyl-beta-D-glucosaminyl)-L-seryl-[protein]: GENERIC:12251; reactive part O-(N-acetyl-beta-D-glucosaminyl)-L-serine residue (CHEBI:90838)
- UDP [UDP(3−)]: CHEBI:58223; formula C9H11N2O12P2, charge -3; SMILES O=c1ccn([C@@H]2O[C@H](COP(=O)([O-])OP(=O)([O-])[O-])[C@@H](O)[C@H]2O)c(=O)[nH]1
- H(+) [hydron]: CHEBI:15378; formula H, charge 1; SMILES [H+]
Reaction SMILES (left to right): *N[C@@H](CO)C(*)=O.CC(=O)N[C@H]1[C@@H](OP(=O)([O-])OP(=O)([O-])OC[C@H]2O[C@@H](N3C=CC(=O)NC3=O)[C@H](O)[C@@H]2O)O[C@H](CO)[C@@H](O)[C@@H]1O>>*N[C@@H](CO[C@@H]1O[C@H](CO)[C@@H](O)[C@H](O)[C@H]1NC(C)=O)C(*)=O.O=C1C=CN([C@@H]2O[C@H](COP(=O)([O-])OP(=O)([O-])[O-])[C@@H](O)[C@H]2O)C(=O)N1.[H+]
Status: approved, chemically balanced.

Enzymes curated in Swiss-Prot (24 proteins, 20 organisms):
- Arabidopsis thaliana (Mouse-ear cress): SPY (Q96301; physiological direction left-to-right; experimental); SEC (Q9M8Y0; experimental; PMID:12136030)
- Drosophila melanogaster (Fruit fly): Eogt (Q9VQB7; experimental; PMID:22158438)
- Giardia intestinalis (strain ATCC 50803 / WB clone C6) (Giardia lamblia): GL50803_12081 (A8BFN4; experimental; PMID:18948359)
- Homo sapiens (Human): OGT (O15294; physiological direction left-to-right; experimental; PMID:15361863, PMID:21240259, PMID:21285374, PMID:23103939, PMID:24563466, PMID:26237509, PMID:27713473, PMID:30699359, PMID:34074792, PMID:26369908, PMID:26678539); EOGT (Q5NDL2; by similarity)
- Mus musculus (Mouse): Eogt (Q8BYW9; experimental; PMID:22310717); Ogt (Q8CGY8; experimental; PMID:29465778)
- Rattus norvegicus (Rat): Ogt (P56558; experimental; PMID:10542233, PMID:24995978); Eogt (Q5NDL0; by similarity)
- Bos taurus (Bovine): EOGT (A0JND3; by similarity)
- Caenorhabditis elegans: ogt-1 (O18158; by similarity)
- Canis lupus familiaris (Dog) (Canis familiaris): EOGT (Q5NDL9; by similarity)
- Eustoma russellianum (Showy prairie gentian) (Eustoma grandiflorum): SPY (Q8LP10; by similarity)
- Gallus gallus (Chicken): EOGT (Q5NDL3; by similarity)
- Hordeum vulgare (Barley): SPY (O82422; by similarity)
- Oryctolagus cuniculus (Rabbit): OGT (P81436; curator inference; PMID:2137449)
- Oryza sativa subsp. japonica (Rice): SPY (Q6YZI0; by similarity)
- Pan troglodytes (Chimpanzee): EOGT (Q5NDL1; by similarity)
- Petunia hybrida (Petunia): SPY (O82039; by similarity)
- Solanum lycopersicum (Tomato) (Lycopersicon esculentum): SPY (Q8RVB2; by similarity)
- Sus scrofa (Pig): OGT (Q27HV0; physiological direction left-to-right; by similarity)
- Xenopus laevis (African clawed frog): eogt (Q6GQ23; by similarity)
- Xenopus tropicalis (Western clawed frog) (Silurana tropicalis): eogt (Q08CY9; by similarity)

Literature: PMID:18948359, PMID:22158438, PMID:16541109, PMID:21240259, PMID:9083068, PMID:22310717, PMID:1533623, PMID:18818698

Enzyme classification: EC 2.4.1.255, protein O-GlcNAc transferase
Gene Ontology function: GO:0097363 protein O-acetylglucosaminyltransferase activity
Cross-references: KEGG R09676; MetaCyc RXN-11889
Rhea entry RHEA:48904.
